Progesterone
Ovis aries, Comparative Toxicogenomics Database, MeSH D011374

Progesterone results in increased expression of mRNA:
- A4GALT, ACBD7, ADAM2, ADAMTSL3, ADCK1, ADCY1, ADD2, ADGRA3, AGR2, AKR1C1, AKR1C4, AMELY, AMY1A, AOX1, APOB, AQP4, ARHGEF12, ARHGEF17, ARMC2, ARMCX1, ASAP2, ASGR2, ASH1L, ATP13A4, AUNIP, BATF, BBS5, BCAT1, BCL2L15, BCL3, BEX3, BLCAP, BRMS1L, BTK, C19ORF33, C1ORF146, CA8, CALB2, CAPN3, CAPRIN1, CASP3, CCT6B, CD163, CD55, CD84, CD8A, CDH19, CDKL2, CENPW, CEP290, CFAP263, CHGA, CLDN2, CLEC2A, CLEC2D, CLMN, CMC2, CMKLR2, CNOT3, CNTLN, COL20A1, COX4I1, COX7B, CPO, CRIM1, CRYAB, CST6, CXCL14, CYP2C18, DBI, DDO, DDX18, DDX21, DDX52, DEFB1, DES, DIO3, DISP2, DKK1, DNAJC12, DNAJC13, DNM2, DOCK11, DPY19L3, EDNRB, EEA1, EIF2AK2, EIF4E, EIF5A2, EMX2, EPM2AIP1, EPSTI1, ERBB3, ERGIC2, EVC, EXT1, F13B, FABP3, FAM13A, FAM43B, FBXL12, FCN1, FGB, FGL1, FILIP1L, FMN2, FRAT2, FRMD6, GABRP, GALNT10, GARRE1, GATB, GBP2, GNA14, GPRIN3, GSR, GSTK1, GTF2A1, GTF2H4, GUCA2A, GVIN1, H2BC14, HCLS1, HEATR5B, HEXB, HIF1A, HMG1, HOMER2, HRG, HSD11B1, HSD17B11, HSD3B1, IBA57, IDH1, IFI16, IFI27, IFI27L2, IFI35, IFI44L, IFI6, IFIH1, IFIT3, IGKC, IL6, IRAG1, IRGC, ISG15, ISM2, ITCH, IYD (PMID 19690047)
- JADE1, JAML, KCNJ8, KCTD20, KIF21A, KIF2C, KIF7, KLRC2, KRTAP13-1, LALBA, LGALS15, LGALS3, LIN9, LNX1, LRG1, LRRC4C, LTN1, LYSMD4, MAP3K15, MAP3K8, MAST1, MCF2, MEOX1, MEP1B, METTL16, MGST2, MINPP1, MIP, MKI67, MKKS, MORC4, MPP2, MPZL2, MTFR1, MTMR9, MX1, MXRA5, MYCL, MYH1, MYO7B, NAALADL2, NIBAN1, NIN, NMT, NPL, NQO1, NSD2, NUBP2, OAS1, OASL, OGFRL1, OLFML2A, OR10J1, OR6C2, OSBPL1A, OSBPL3, OTULINL, OVOL2, PAPSS2, PARP14, PARPBP, PCGF5, PEBP1, PECR, PELO, PF4, PHEX, PIK3C2G, PLA1A, PLA2G4A, PLAC8, PLCE1, PLSCR2, PMEL, PNPT1, POF1B, POPDC3, PPFIA1, PPP1R21, PRG4, PRKAA1, PRNP, PSMB9, PTPRO, QSOX1, RAB19, RAB26, RABEP2, RAPGEFL1, RCAN3, RGS17, RHBDL2, RIGI, RIPOR2, RMC1, RSAD2, S100A2, S100A4, SAA4, SBF2, SCLT1, SCN9A, SEMA6D, SERPINI1, SETD5, SGO2, SHCBP1, SLC11A2, SLC13A2, SLC15A1, SLC44A4, SLC4A10, SLC5A1, SLC5A11, SLC7A3, SLCO4C1, SLITRK5, SNX13, SP110, SPATA9, SPIN2A, SRPX2, STAB2, STK32A, SULF2, SUSD4, SUSD6, SYCP2L, SYNPO2, TACC1, TAF7L, TC2N, TDRD6, TEX14, TF, THAP12, THEM4, THRB, TIGD7, TINAGL1, TLR7, TM9SF4, TMED5, TMEM102, TNFAIP8L1, TNMD, TRBC1, TRIM38, TRIM5, TSFM (PMID 19690047)
- TTLL7, TUT7, UAP1, UAP1L1, ULK4, UNC13C, USO1, USP18, VWA7, WASL, WFS1, XIRP1, ZCCHC7, ZNF292, ZNF318, ZNF382, ZNF385D, ZNF688, ZNF75D, ZNF804A, ZNRF3 (PMID 19690047)
- CTSB, CTSL, CTSS, CTSZ (PMID 16099855)
- FGF10, IGFBP1, IGFBP3, MET (PMID 18753603)
- EIF4EBP1, RHEB (PMID 19299312)
- GCH1, NOS1 (PMID 19246319)
- IL6ST, LIFR (PMID 19060097)
- SLC2A1, SLC7A2 (PMID 19696016)
- ANXA2 (PMID 17446234)
- CST3 (PMID 16556762)
- ESR1 (PMID 15829624)
- GRP (PMID 18448839)
- PDYN (PMID 15650077)
- POSTN (PMID 19635739)
- PTGS2 (PMID 17616731)
- SLC1A5 (PMID 19176878)
- SPP1 (PMID 18667748)
- STC1 (PMID 16452456)

Progesterone results in decreased expression of mRNA:
- AADAC, ABCC1, ADGB, AFMID, AKR1B1, ALDH18A1, ALDOB, AMBP, ANK3, ANKRD6, ANPEP, ANXA9, AP1G1, AREG, ARL6IP5, ARMC8, ART5, ASPN, ATG13, ATP13A5, ATP6V1C2, B3GAT2, B4GALT6, BCL2L14, BDP1, BRCA2, BRWD1, BTD, C1ORF216, C1ORF56, C7, CA1, CACNA2D1, CAMKV, CAPZA3, CCDC110, CCDC38, CCNB1, CCR8, CD302, CDC45, CDC6, CDH2, CDK14, CENPL, CGA, CKM, CLCNKB, CLEC5A, CLIP3, CMTM7, CNFN, CNKSR1, COL11A1, COL16A1, CREB3L4, CREM, CSH1, CX3CR1, CYBRD1, CYP2E1, CYP4V2, DGKI, DMTN, DOCK1, DOCK10, DOCK9, DPP10, ECM1, EMC10, EMID1, ENPP1, ENPP3, ENTPD1, ERAP2, ERG, ERICH3, F13A1, F9, FBXO15, FBXO30, FCMR, FOLR1, FRMPD3, FZD6, GABRB1, GBP2, GCFC2, GGT6, GGT7, GLI3, GNA15, GNAT1, GOLGA2, GOLM2, GPR137, GPR39, GRIK1, GRIK2, GRM8, HAVCR1, HBA2, HDHD2, HEATR1, HLA-DQA1, HOMER3, HS3ST2, HSD17B4, HSH2D, IFNG, IGHMBP2, IRAK1, KANK2, KATNIP, KCNA5, KCNK1, KDM2B, KGD4, KLK7, KRIT1, KRT19, LAS1L, LPIN3, LPL, LRP2, LRRC37A3, LRRC39, LUZP2, LYPD1, MACO1, MAP1A, MAP7D3, MAPK10, MARK2, MARK3, MCOLN3, MED13L, MEIS2, MELK, MIEF1, MIF, MIGA1, MPDZ, MTHFD1L, MTHFD2, MYADM, MYNN, MYSM1, NANOS3, NEB (PMID 19690047)
- NEK3, NEURL1A, NFASC, NMB, NME9, NPPA, NPPC, NUDT16, NUP88, NXT2, ODAD4, OGDH, ORAI1, ORAI2, PACRG, PARD6B, PCNX1, PDZK1, PDZK1IP1, PELI1, PGA5, PHACTR3, PHF13, PHF20L1, PHGDH, PIGH, PLA2G10, PLA2R1, PLCB1, PLCD4, PLS1, PNPLA3, PRKCB, PRKCQ, PRP2, PRR15, PSAT1, PYGO1, RAD54L2, RAPGEF6, RASGEF1A, RECQL5, REPIN1, RET, RPRD2, RSAD1, SCD, SDK1, SFRP2, SH3BP4, SHOC2, SIVA1, SLC24A4, SLC26A3, SLC30A1, SLC31A2, SLC34A2, SLC7A7, SLCO4A1, SMPD3, SMYD2, SNCG, SNRK, SORBS3, SPAM1, SPARC, SPECC1L, SPINK2, SPRR4, SSTR2, ST3GAL1, STAT4, STX6, SUPT20H, SYNDIG1, TCP11L1, TMCO5, TMED3, TMEM171, TNC, TPCN1, TRMT61A, TRPV3, TTLL9, TYRP1, USH1C, USP49, VNN1, VNN2, VWA3A, WASF1, WFDC2, WNT11, YEATS2, YPEL2, ZBTB46, ZKSCAN8, ZNF131, ZNF22, ZNF333 (PMID 19690047)
- CTNNB1 (PMID 17478549)
- CTSK (PMID 16099855)
- PENK (PMID 17220940)
- S100A2 (PMID 19635739)

Progesterone affects the expression of mRNA:
- MOB3C, MOK, NDNF, NMI, PGLYRP1, PTH, RAPH1, RIPOR1, RIPOR2, UPP2 (PMID 19690047)
- ANGPT1, KDR (PMID 22365696)

Progesterone results in decreased expression of protein:
- CDH1, CLDN1, CLDN2, CLDN3, CLDN4, CTNNB1, OCLN, TJP2 (PMID 17478549)
- PGR (PMID 16728199)

Progesterone results in increased expression of protein:
- ANXA2, S100A10 (PMID 17446234)
- MAPK1, MAPK3 (PMID 19528364)
- GRP (PMID 18448839)
- NOS3 (PMID 16436525)
- NR3C1 (PMID 19696010)
- PTGS2 (PMID 17616731)

Progesterone affects the expression of protein:
- ANGPT1, KDR, VEGFA (PMID 22365696)

Progesterone results in increased expression of:
- SERPINA14, SPP1, STC1 (PMID 18448839)

Progesterone results in decreased secretion of protein:
- GNRH1 (PMID 11159827)

Progesterone binds to protein:
- PGR (PMID 16507850)

Progesterone results in decreased expression of:
- PGR (PMID 15271478)

Interactions in context:
- Estradiol promotes the reaction [Progesterone results in increased expression of ANXA2 protein] (PMID 17446234)
- BMP4 protein inhibits the reaction [FSHB protein results in increased secretion of Progesterone] (PMID 15591037)
- BMP4 protein results in decreased secretion of Progesterone (PMID 15591037)
- [Estradiol co-treated with Progesterone] results in decreased expression of CAV1 protein (PMID 16436525)
- Mifepristone inhibits the reaction [Progesterone results in decreased expression of CDH1 protein] (PMID 17478549)
- Mifepristone inhibits the reaction [Progesterone results in decreased expression of CLDN1 protein] (PMID 17478549)
- Mifepristone inhibits the reaction [Progesterone results in decreased expression of CLDN2 protein] (PMID 17478549)
- Mifepristone inhibits the reaction [Progesterone results in decreased expression of CLDN3 protein] (PMID 17478549)
- Mifepristone inhibits the reaction [Progesterone results in decreased expression of CLDN4 protein] (PMID 17478549)
- [methanandamide binds to and results in increased activity of CNR1 protein] which results in decreased abundance of Progesterone (PMID 21109016)
- [1-(4-chlorobenzoyl)-5-methoxy-1H-indole-3-acetic acid morpholineamide binds to and results in increased activity of CNR2 protein] which results in decreased abundance of Progesterone (PMID 21109016)
- CSH1 protein promotes the reaction [Progesterone results in increased expression of STC1 mRNA] (PMID 16452456)
- 13beta-methyl 19-nor-steroid inhibits the reaction [IFNE protein promotes the reaction [Progesterone results in increased expression of CST3 mRNA]] (PMID 16556762)
- 13beta-methyl 19-nor-steroid inhibits the reaction [Progesterone results in increased expression of CST3 mRNA] (PMID 16556762)
- IFNE protein promotes the reaction [Progesterone results in increased expression of CST3 mRNA] (PMID 16556762)
- Mifepristone inhibits the reaction [Progesterone results in decreased expression of CTNNB1 mRNA] (PMID 17478549)
- Mifepristone inhibits the reaction [Progesterone results in decreased expression of CTNNB1 protein] (PMID 17478549)
- 13beta-methyl 19-nor-steroid inhibits the reaction [IFNE protein inhibits the reaction [Progesterone results in increased expression of CTSB mRNA]] (PMID 16099855)
- IFNE protein inhibits the reaction [Progesterone results in increased expression of CTSB mRNA] (PMID 16099855)
- 13beta-methyl 19-nor-steroid inhibits the reaction [Progesterone results in decreased expression of CTSK mRNA] (PMID 16099855)
- IFNE protein inhibits the reaction [Progesterone results in decreased expression of CTSK mRNA] (PMID 16099855)
- IFNE protein promotes the reaction [Progesterone results in increased expression of CTSL mRNA] (PMID 16099855)
- IFNE protein inhibits the reaction [Progesterone results in increased expression of CTSS mRNA] (PMID 16099855)
- IFNE protein promotes the reaction [Progesterone results in increased expression of CTSZ mRNA] (PMID 16099855)
- [Progesterone co-treated with 13beta-methyl 19-nor-steroid co-treated with IFNE protein] results in increased expression of CTSZ mRNA (PMID 16099855)
- Progesterone inhibits the reaction [Estradiol results in increased expression of DYNLT3 mRNA] (PMID 12844343)
- [Progesterone co-treated with Estradiol] results in increased expression of ESR1 mRNA (PMID 15829624)
- Progesterone inhibits the reaction [Estradiol results in increased expression of FOS protein] (PMID 15796768)
- 1,3-bis(4-hydroxyphenyl)-4-methyl-5-(4-(2-piperidinylethoxy)phenol)-1H-pyrazole inhibits the reaction [4,4',4''-(4-propyl-((1)H)-pyrazole-1,3,5-triyl) tris-phenol promotes the reaction [FSHB protein results in increased abundance of Progesterone]] (PMID 18511507)
- 1,3-bis(4-hydroxyphenyl)-4-methyl-5-(4-(2-piperidinylethoxy)phenol)-1H-pyrazole inhibits the reaction [Estradiol promotes the reaction [FSHB protein results in increased abundance of Progesterone]] (PMID 18511507)
- 1,3-bis(4-hydroxyphenyl)-4-methyl-5-(4-(2-piperidinylethoxy)phenol)-1H-pyrazole inhibits the reaction [FSHB protein results in increased abundance of Progesterone] (PMID 18511507)
- 4,4',4''-(4-propyl-((1)H)-pyrazole-1,3,5-triyl) tris-phenol promotes the reaction [FSHB protein results in increased abundance of Progesterone] (PMID 18511507)
- Estradiol promotes the reaction [FSHB protein results in increased abundance of Progesterone] (PMID 18511507)
- FSHB protein results in increased abundance of Progesterone (PMID 18511507, 22366471)
- Fulvestrant inhibits the reaction [Estradiol promotes the reaction [FSHB protein results in increased abundance of Progesterone]] (PMID 18511507)
- Fulvestrant inhibits the reaction [FSHB protein results in increased abundance of Progesterone] (PMID 18511507)
- GH1 protein promotes the reaction [Progesterone results in increased expression of STC1 mRNA] (PMID 16452456)
- GJA1 protein affects the secretion of Progesterone (PMID 17379658)
- [Progesterone co-treated with IFNE protein] results in increased expression of GRP mRNA (PMID 18448839)
- [Progesterone co-treated with IFNE protein] results in increased expression of GRP protein (PMID 18448839)
- Mifepristone inhibits the reaction [Progesterone results in increased expression of HSD11B1 mRNA] (PMID 19696010)
- IFNE protein promotes the reaction [Progesterone results in increased expression of SLC1A5 mRNA] (PMID 19176878)
- Mifepristone inhibits the reaction [Progesterone results in increased expression of IL6ST mRNA] (PMID 19060097)
- 9-(tetrahydro-2-furyl)-adenine inhibits the reaction [LHB protein results in increased chemical synthesis of Progesterone] (PMID 22875961)
- LHB protein results in increased chemical synthesis of Progesterone (PMID 22875961)
- [LHB protein results in increased expression of STAR] which results in increased chemical synthesis of Progesterone (PMID 22875961)
- [LHB protein results in increased metabolism of Pregnenolone] which results in increased chemical synthesis of Progesterone (PMID 22875961)
- LHB protein results in increased secretion of Progesterone (PMID 16522735, 17379658, 17991618)
- Tetrachlorodibenzodioxin inhibits the reaction [LHB protein results in increased secretion of Progesterone] (PMID 24398026)
- Triiodothyronine promotes the reaction [LHB protein results in increased secretion of Progesterone] (PMID 21798688)
- trilostane inhibits the reaction [LHB protein results in increased chemical synthesis of Progesterone] (PMID 22875961)
- Mifepristone inhibits the reaction [Progesterone results in increased expression of LIFR mRNA] (PMID 19060097)
- [Progesterone co-treated with Estradiol] results in increased expression of MAPK1 protein (PMID 19528364)
- [Progesterone co-treated with Estradiol] results in increased expression of MAPK3 protein (PMID 19528364)
- [Estradiol co-treated with Progesterone] results in increased expression of NOS3 protein (PMID 16436525)
- Mifepristone inhibits the reaction [Progesterone results in increased expression of NR3C1 protein] (PMID 19696010)
- Mifepristone inhibits the reaction [Progesterone results in decreased expression of OCLN protein] (PMID 17478549)
- Progesterone inhibits the reaction [OXT protein binds to OXTR protein] (PMID 16254031, 17629525)
- Progesterone inhibits the reaction [OXT protein results in increased abundance of Phosphatidylinositols] (PMID 16254031)
- Progesterone inhibits the reaction [OXT protein results in increased secretion of Dinoprost] (PMID 16254031)
- Enkephalin, Methionine inhibits the reaction [Progesterone results in decreased expression of PENK mRNA] (PMID 17220940)
- Naltrexone inhibits the reaction [Enkephalin, Methionine inhibits the reaction [Progesterone results in decreased expression of PENK mRNA]] (PMID 17220940)
- Progesterone binds to and results in increased activity of PGR protein (PMID 15976512)
- PRL protein results in increased secretion of Progesterone (PMID 18609294)
- [Progesterone co-treated with Estradiol] results in increased expression of PTGER4 mRNA (PMID 15829624)
- [Progesterone co-treated with Estradiol] results in increased expression of PTGER4 protein (PMID 15829624)
- Mifepristone inhibits the reaction [Progesterone results in increased expression of PTGS2 protein] (PMID 19696010)
- [Progesterone co-treated with Estradiol] results in increased expression of PTGS2 mRNA (PMID 15829624)
- [Progesterone co-treated with Estradiol] results in increased expression of PTGS2 protein (PMID 15829624)
- [Progesterone co-treated with Estradiol] results in increased expression of S100A10 protein (PMID 17446234)
- [Progesterone co-treated with Mifepristone] results in decreased expression of SLC2A1 mRNA (PMID 19696016)
- [Progesterone co-treated with Mifepristone] results in decreased expression of SLC5A1 mRNA (PMID 19696016)
- [Progesterone co-treated with Mifepristone] results in decreased expression of SLC7A2 mRNA (PMID 19696016)
- 13beta-methyl 19-nor-steroid inhibits the reaction [Progesterone results in increased expression of STC1 mRNA] (PMID 16452456)
- Mifepristone inhibits the reaction [Progesterone results in decreased expression of TJP2 protein] (PMID 17478549)

Effects on cell and tissue processes:
- 4-phenylbutyric acid inhibits the reaction [[bisphenol A affects progesterone metabolic process] which results in decreased abundance of Progesterone], in Trophoblasts, Cells, Cultured (PMID 37691111)
- [bisphenol A affects progesterone metabolic process] which results in decreased abundance of Progesterone, in Placenta (PMID 37691111)
- [bisphenol A affects progesterone metabolic process] which results in decreased abundance of Progesterone, in Trophoblasts, Cells, Cultured (PMID 37691111)
- [Genistein affects progesterone metabolic process] which results in increased abundance of Progesterone, in Granulosa Cells, Cells, Cultured (PMID 38578078)
- [[triphenyltin chloride results in increased abundance of triphenyltin] which affects progesterone metabolic process] which results in increased abundance of Progesterone, in Theca Cells, Cells, Cultured (PMID 35998708)
- Tunicamycin promotes the reaction [[bisphenol A affects progesterone metabolic process] which results in decreased abundance of Progesterone], in Trophoblasts, Cells, Cultured (PMID 37691111)
- [1-(4-(6-bromobenzo(1,3)dioxol-5-yl)-3a,4,5,9b-tetrahydro-3H-cyclopenta(c)quinolin-8-yl)ethanone affects progesterone secretion] which results in increased secretion of Progesterone, in Granulosa Cells, Cells, Cultured (PMID 36737804)
- [4-(6-bromo-1,3-benzodioxol-5-yl)-3a,4,5,9b-3H-cyclopenta(c)quinoline affects progesterone secretion] which results in decreased secretion of Progesterone, in Granulosa Cells, Cells, Cultured (PMID 36737804)
- 4-(6-bromo-1,3-benzodioxol-5-yl)-3a,4,5,9b-3H-cyclopenta(c)quinoline affects the reaction [[bisphenol A affects progesterone secretion] which results in decreased secretion of Progesterone], in Granulosa Cells, Cells, Cultured (PMID 36737804)
- 4-(6-bromo-1,3-benzodioxol-5-yl)-3a,4,5,9b-3H-cyclopenta(c)quinoline affects the reaction [[bisphenol S affects progesterone secretion] which results in decreased secretion of Progesterone], in Granulosa Cells, Cells, Cultured (PMID 36737804)
- [bisphenol A affects progesterone secretion] which results in decreased secretion of Progesterone, in Granulosa Cells, Cells, Cultured (PMID 36737804)
- [bisphenol S affects progesterone secretion] which results in decreased secretion of Progesterone, in Granulosa Cells, Cells, Cultured (PMID 36737804)
